ScrR - Bifidobacteriaceae
Bifidobacteriaceae, RegPrecise 3

Biological process: Sucrose utilization
Effector: Sucrose
Regulator family: LacI
Regulator type: Transcription factor
Genomes: Bifidobacterium longum NCC2705 (4 genes); Bifidobacterium adolescentis ATCC 15703 (2 genes); Bifidobacterium longum subsp. infantis ATCC 15697 (3 genes); Bifidobacterium dentium Bd1 (7 genes); Bifidobacterium animalis subsp. lactis AD011 (3 genes); Bifidobacterium breve DSM 20213 (4 genes); Bifidobacterium angulatum DSM 20098 (3 genes)
Most common sites: CTGTCGAACAGGTTCGAGAG, ATATCGAACCGGTTCGACAC, GCATCAAACCGGTTCGACAC, ATATCAAACCGGTTCGATAC, GCATCTAATCGGTTCGACAC, ATATCGAACCGGTTCGATAC

Regulated gene orthologs, most conserved first:
- scrP (Sucrose phosphorylase (EC 2.4.1.7)): 7 of 7 genomes (BL0536, BAD_0078, Blon_0128, BDP_0109, BLA_0129, BIFBRE_01891, BIFANG_00303)
- scrT1 (Sucrose permease, MFS family): 6 of 7 genomes (BL0534, BAD_0079, Blon_0129, BDP_0116, BIFBRE_01892, BIFANG_00305)
- scrR (Sucrose operon repressor, LacI family): 4 of 7 genomes (BL0546, Blon_0127, BLA_0128, BIFBRE_01893)
- scrT2 (Sucrose permease, MFS family): 3 of 7 genomes (BDP_0115, BLA_0130, BIFANG_00304)
